BioModels BIOMD0000000953: Queralt2006 - Initiation of mitotic exit by downregulation of PP2A in budding yeast

Organism: Saccharomyces cerevisiae S288C
Publication: PMID 16713564, doi:10.1016/j.cell.2006.03.038
Annotated as: GO:0045839

Mathematical model of mitotic exit in budding yeast.
Publication: Downregulation of PP2A(Cdc55) phosphatase by separase initiates mitotic exit in budding yeast. | Queralt E, Lehane C, Novak B, Uhlmann F | Cell , 5/ 2006 , Volume 125 , pages: 719-732 , PubMed ID: 16713564 | Chromosome Segregation Laboratory, Cancer Research UK London Research Institute, Lincoln's Inn Fields Laboratories, 44 Lincoln's Inn Fields, London WC2A 3PX, United Kingdom. | After anaphase, the high mitotic cyclin-dependent kinase (Cdk) activity is downregulated to promote exit from mitosis. To this end, in the budding yeast S. cerevisiae, the Cdk counteracting phosphatase Cdc14 is activated. In metaphase, Cdc14 is kept inactive in the nucleolus by its inhibitor Net1. During anaphase, Cdk- and Polo-dependent phosphorylation of Net1 is thought to release active Cdc14. How Net1 is phosphorylated specifically in anaphase, when mitotic kinase activity starts to decline, has remained unexplained. Here, we show that PP2A(Cdc55) phosphatase keeps Net1 underphosphorylated in metaphase. The sister chromatid-separating protease separase, activated at anaphase onset, interacts with and downregulates PP2A(Cdc55), thereby facilitating Cdk-dependent Net1 phosphorylation. PP2A(Cdc55) downregulation also promotes phosphorylation of Bfa1, contributing to activation of the "mitotic exit network" that sustains Cdc14 as Cdk activity declines. These findings allow us to present a new quantitative model for mitotic exit in budding yeast.

Compartments: nucleus (size 1) GO:0005634

Species
- clb2: initial 0.997; UniProt P24869 CLB2
- cdc20: initial 0; UniProt P26309 CDC20
- cdh1: initial 0; UniProt P53197 CDH1
- securin_total: initial 0.6; UniProt P40316 PDS1
- separase_total: initial 0.25; UniProt Q03018 ESP1
- securin_separase: initial 0.248; UniProt P40316 PDS1; UniProt Q03018 ESP1
- net1: initial 0.098; UniProt P47035 NET1
- net1p: initial 0.417; fixed; UniProt P47035 NET1
- cdc14: initial 0.015; fixed; UniProt Q00684 CDC14
- net1cdc14: initial 0.485; UniProt Q00684 CDC14; UniProt P47035 NET1
- polo_total: initial 0.99; UniProt P32562 CDC5
- cdk: initial 0.997; fixed; UniProt P00546 CDC28
- pp2a: initial 0.965385; fixed; UniProt Q00362 CDC55
- men: initial 8e-06
- polo: initial 0.945; UniProt P32562 CDC5
- tem1: initial 1; UniProt P38987 TEM1
- cdc15: initial 0.0257; UniProt P27636 CDC15
- pp2a_total: initial 1; fixed; UniProt Q00362 CDC55
- cdh1_total: initial 1; fixed; UniProt P53197 CDH1
- net1_total: initial 1; fixed; UniProt P47035 NET1
- tem1_total: initial 1; fixed; UniProt P38987 TEM1
- cdc15_total: initial 1; fixed; UniProt P27636 CDC15
- securin: initial 0.352; fixed; UniProt P40316 PDS1
- separase: initial 0.002; fixed; UniProt Q03018 ESP1
- Inh: initial 0; fixed; UniProt P01097 INH1
- cdc14_total: initial 0.5; fixed; UniProt Q00684 CDC14
- Cdc14x2: initial 0.03; fixed; UniProt Q00684 CDC14. Cdc14 concentration *2 : to reproduce exactly figure 7B top. see referenced publication

Reactions
1. R1 Clb2 synthesis: (nothing) => clb2
   rate = nucleus * Constant_flux__irreversible(ks_clb2)
   NCIT:C61408
2. R2 Clb2 degradation: clb2 => (nothing)
   modifiers: cdc20 (raises the rate), cdh1 (raises the rate)
   rate = nucleus * Function_fro_Clb2_degradation(kd_clb2, kd_clb2_p, cdc20, kd_clb2_pp, cdh1, clb2)
3. R3 Cdc20 synthesis: (nothing) => cdc20
   rate = nucleus * Constant_flux__irreversible(ks_cdc20)
   NCIT:C61408
4. R4 Cdc20 degradation: cdc20 => (nothing)
   modifier: cdh1 (raises the rate)
   rate = nucleus * Function_for_Cdc20_degradation(kd_cdc20, kd_cdc20_p, cdh1, cdc20)
5. R5 Cdh1 activation: (nothing) => cdh1
   modifiers: cdc14 (raises the rate), cdh1_total
   rate = nucleus * Function_for_cdh1_d(kd_cdh, kd_cdh_p, cdc14, J_cdh, cdh1_total, cdh1)
6. R6 Cdh1 inactivation: cdh1 => (nothing)
   modifier: cdk (raises the rate)
   rate = nucleus * Function_for_Cdh1_p(kp_cdh_p, cdk, cdh1, J_cdh)
7. R7 Securin synthesis: (nothing) => securin_total
   rate = nucleus * Constant_flux__irreversible(ks_securin)
   NCIT:C61408
8. R8 Securin degradation: securin_total => (nothing)
   modifier: cdc20 (raises the rate)
   rate = nucleus * Function_for_Cdc20_degradation(kd_securin, kd_securin_p, cdc20, securin_total)
9. R9 Separase synthesis: (nothing) => separase_total
   rate = nucleus * Constant_flux__irreversible(ks_separase)
   NCIT:C61408
10. R10 Separase degradation: separase_total => (nothing)
   rate = nucleus * kd_separase * separase_total
11. R11 Securin separase association: (nothing) => securin_separase
   modifiers: securin (raises the rate), separase (raises the rate)
   rate = nucleus * Function_for_R11(la_securin, securin, separase)
12. R12 Securin separase dissociation: securin_separase => (nothing)
   modifier: cdc20 (raises the rate)
   rate = nucleus * Function_for_securin_separase_de(ld_securin, kd_separase, kd_securin, kd_securin_p, cdc20, securin_separase)
13. R13 Net1 dephosphorylation: (nothing) => net1
   modifiers: cdc14 (raises the rate), pp2a (raises the rate), net1p (raises the rate)
   rate = nucleus * function_for_Net1_dephosphorylation(kd_p, cdc14, kd, pp2a, net1p, Jnet)
   GO:0016311
14. R14 Net1 phosphorylation: net1 => (nothing)
   modifiers: cdk (raises the rate), men (raises the rate), net1cdc14 (lowers the rate)
   rate = nucleus * Function_for_Net1_d(Jnet, kp, cdk, kp_p, men, net1, net1cdc14)
15. R15 Net1 Cdc14 association: net1 + cdc14 <=> net1cdc14
   rate = nucleus * (l_a_net * net1 * cdc14 - l_d_net * net1cdc14)
16. R16 Net1 Cdc14 dissociation: net1cdc14 => (nothing)
   modifiers: cdk (raises the rate), men (raises the rate), net1 (lowers the rate)
   rate = nucleus * Function_for_Net1_Cdc14_d(kp, cdk, kp_p, men, net1, Jnet, net1cdc14)
17. R17 Polo synthesis: (nothing) => polo_total
   rate = nucleus * Constant_flux__irreversible(ks_polo)
   NCIT:C61408
18. R18 Polo degradation: polo_total => (nothing)
   modifier: cdh1 (raises the rate)
   rate = nucleus * Function_for_Polo_total_degradation(kd_polo, kd_polo_p, cdh1, polo_total)
19. R19 Polo activation: (nothing) => polo
   modifiers: cdk (raises the rate), polo_total (raises the rate)
   rate = nucleus * Function_for_cdh1_d(ka_polo, ka_polo_p, cdk, J_polo, polo_total, polo)
20. R20 Polo inactivation: polo => (nothing)
   rate = nucleus * function_for_Polo_inactivation(ki_polo, polo, J_polo)
21. R21 Polo inactivation: polo => (nothing)
   modifier: cdh1 (raises the rate)
   rate = nucleus * Function_for_Cdc20_degradation(kd_polo, kd_polo_p, cdh1, polo)
22. R22 Tem1 activation: (nothing) => tem1
   modifiers: polo, tem1_total
   rate = nucleus * Function_for_cdh1_d(ka_tem, ka_tem_p, polo, J_tem1, tem1_total, tem1)
23. R23 Tem1 inactivation: tem1 => (nothing)
   modifier: pp2a (raises the rate)
   rate = nucleus * function_for_Tem1_inactivation(ki_tem, kitem_p, pp2a, tem1, J_tem1)
24. R24 Cdc15 activation: (nothing) => cdc15
   modifiers: cdc14 (raises the rate), cdc15_total
   rate = nucleus * Function_for_cdh1_d(ka_cdc15, ka_cdc15_p, cdc14, J_cdc15, cdc15_total, cdc15)
25. R25 Cdc15 inactivation: cdc15 => (nothing)
   modifier: cdk (raises the rate)
   rate = nucleus * function_for_Tem1_inactivation(ki_cdc15, ki_cdc15_p, cdk, cdc15, J_cdc15)
26. R26 MEN activation: (nothing) => men
   modifiers: tem1 (raises the rate), cdc15 (raises the rate)
   rate = nucleus * Function_for_MEN_a(tem1, la_men, men, cdc15)
27. R27 MEN: men => (nothing)
   rate = nucleus * Function_for_MEN_d(men, ld_men)
28. R28 MEN inactivation: men => (nothing)
   modifiers: pp2a (raises the rate), tem1
   rate = nucleus * Function_for_MEN_i(ki_tem, kitem_p, pp2a, men, J_tem1, tem1)
29. R29 MEN inactivation: men => (nothing)
   modifiers: cdk (raises the rate), cdc15 (lowers the rate)
   rate = nucleus * Function_for_MEN_i(ki_cdc15, ki_cdc15_p, cdk, men, J_cdc15, cdc15)

Rules and equations
- net1p = net1_total - net1 - net1cdc14
- cdc14 = cdc14_total - net1cdc14
- cdk = clb2 / (1 + Inh)
- securin = securin_total - securin_separase
- separase = separase_total - securin_separase
- pp2a = (1 + kpp * ki * separase) / (1 + ki * separase) * pp2a_total
- Cdc14x2 = cdc14 * 2

Functions
- Constant_flux__irreversible(v) = v
- Function_fro_Clb2_degradation(k, k_p, modifier, k_pp, modifier2, substrate) = (k + k_p * modifier + k_pp * modifier2) * substrate
- Function_for_Cdc20_degradation(k, k_p, modifier, substrate) = (k + k_p * modifier) * substrate
- Function_for_cdh1_d(k, k_p, Cdc14, J_cdh, Cdh1_total, Cdh1) = (k + k_p * Cdc14) * (Cdh1_total - Cdh1) / (J_cdh + Cdh1_total - Cdh1)
- Function_for_Cdh1_p(k, modifier, substrate, J_cdh) = k * modifier * substrate / (J_cdh + substrate)
- Function_for_securin_separase_de(ld, k_d, k_dp, k_dpp, modifier, substrate) = (ld + k_d + k_dp + k_dpp * modifier) * substrate
- function_for_Net1_dephosphorylation(kd_p, Cdc14, kd, PP2A, Net1P, J_net) = (kd_p * Cdc14 + kd * PP2A) * Net1P / (J_net + Net1P)
- Function_for_Net1_d(J_net, k_p, Cdk, kp_p, MEN, Net1, Net1_Cdc14) = (k_p * Cdk + kp_p * MEN) * Net1 / (J_net + Net1 + Net1_Cdc14)
- Function_for_Net1_Cdc14_d(k_p, Cdk, kp_p, MEN, Net1, J_net, Net1_Cdc14) = (k_p * Cdk + kp_p * MEN) * Net1_Cdc14 / (J_net + Net1 + Net1_Cdc14)
- Function_for_Polo_total_degradation(k, k_p, Cdh1, Polo_total) = (k + k_p * Cdh1) * Polo_total
- function_for_Polo_inactivation(ki, Polo, J_polo) = ki * Polo / (J_polo + Polo)
- function_for_Tem1_inactivation(k, k_p, PP2A, Tem1, J_tem1) = (k + k_p * PP2A) * Tem1 / (J_tem1 + Tem1)
- Function_for_MEN_a(Tem1, Ia, MEN, Cdc15) = Ia * (Tem1 - MEN) * (Cdc15 - MEN)
- Function_for_MEN_d(MEN, ld) = ld * MEN
- Function_for_MEN_i(k_i, k_ip, PP2A, MEN, J_tem1, Tem1) = (k_i + k_ip * PP2A) * MEN / (J_tem1 + Tem1)
- Function_for_R11(la_securin, securin, separase) = la_securin * securin * separase

Parameters
ks_clb2 = 0.03; kd_clb2 = 0.03; kd_clb2_p = 0.2; kd_clb2_pp = 2; ks_cdc20 = 0.015; kd_cdc20 = 0.05; kd_cdc20_p = 2; kd_cdh = 0.01; kd_cdh_p = 1; kp_cdh_p = 1; J_cdh = 0.0015; ks_securin = 0.03
kd_securin = 0.05; kd_securin_p = 2; ks_separase = 0.001; kd_separase = 0.004; la_securin = 500; ld_securin = 1; kd_p = 0.1; kd = 0.45; kp = 0.4; kp_p = 2; Jnet = 0.2; l_a_net = 500
l_d_net = 1; ks_polo = 0.01; kd_polo = 0.01; kd_polo_p = 0.25; ka_polo = 0; ka_polo_p = 0.5; ki_polo = 0.1; J_polo = 0.25; ka_tem = 0; ka_tem_p = 0.5; ki_tem = 0.1; kitem_p = 1
J_tem1 = 0.005; ka_cdc15 = 0.02; ka_cdc15_p = 0.5; ki_cdc15 = 0; ki_cdc15_p = 0.2; J_cdc15 = 0.2; la_men = 10; ld_men = 0.01; kpp = 0.1; ki = 20